# CENP-A recruiting complex
Type: complex
Organism: Homo sapiens
Identifier: SIGNOR-C632
Members: MIS18BP1, OIP5, MIS18A

Curated causal relations that act on it:
1. MIS18A (Protein Mis18-alpha) is a component of CENP-A recruiting complex (complex).
  Evidence (PMID 38951710; Homo sapiens): A central player mediating this process is the Mis18 complex (Mis18α, Mis18β and Mis18BP1), which recruits the CENP-A-specific chaperone HJURP to centromeres for CENP-A deposition. Here, using a multi-pronged approach, we characterise the structure of the Mis18 complex and show that multiple hetero- and homo-oligomeric interfaces facilitate the hetero-octameric Mis18 complex assembly composed of 4 Mis18α, 2 Mis18β and 2 Mis18BP1.
2. MIS18BP1 (Mis18-binding protein 1) is a component of CENP-A recruiting complex (complex).
  Evidence (PMID 38951710; Homo sapiens): A central player mediating this process is the Mis18 complex (Mis18α, Mis18β and Mis18BP1), which recruits the CENP-A-specific chaperone HJURP to centromeres for CENP-A deposition. Here, using a multi-pronged approach, we characterise the structure of the Mis18 complex and show that multiple hetero- and homo-oligomeric interfaces facilitate the hetero-octameric Mis18 complex assembly composed of 4 Mis18α, 2 Mis18β and 2 Mis18BP1.
3. OIP5 (Protein Mis18-beta) is a component of CENP-A recruiting complex (complex).
  Evidence (PMID 38951710; Homo sapiens): A central player mediating this process is the Mis18 complex (Mis18α, Mis18β and Mis18BP1), which recruits the CENP-A-specific chaperone HJURP to centromeres for CENP-A deposition. Here, using a multi-pronged approach, we characterise the structure of the Mis18 complex and show that multiple hetero- and homo-oligomeric interfaces facilitate the hetero-octameric Mis18 complex assembly composed of 4 Mis18α, 2 Mis18β and 2 Mis18BP1.